CMBL (Homo sapiens): relations recorded in Comparative Toxicogenomics Database
This database curates links between chemicals and genes. Its gene-to-gene pairs are inferred by rule, often only because both genes are linked to the same chemical, so the cited papers may not show a direct effect.

CMBL has its expression controlled by TGFB1 [PMID 30165855].
CMBL has its state changed by OGA.
CMBL is affected by 17beta-estradiol [PMID 20660070, 30165855]; 2-methylcholine [PMID 21179406]; 4,4'-sulfonyldiphenol [PMID 34186270]; 5-aza-2'-deoxycytidine [PMID 23300844]; Aflatoxin B2 alpha [PMID 30157460]; Arsenic [PMID 25304211, 32525701]; Bisphenol B [PMID 34186270]; Copper [PMID 20971185]; N(alpha)-methyl-L-tryptophan [PMID 31054353]; Resveratrol [PMID 26667767]; acrylamide [PMID 32763439]; adefovir pivoxil [PMID 25596134]; aflatoxin B1 [PMID 19770486, 20106945, 21632981, 21641981, 27153756]; benzo[a]pyrene [PMID 20106945, 21632981, 22228805, 22316170, 26001963, 27901495 and 2 more]; benzo[a]pyrene diol epoxide I [PMID 20382639]; bisphenol A [PMID 29275510, 30248606, 32145629, 33221593, 33243503, 34186270]; bisphenol F [PMID 34186270]; butanal [PMID 26079696]; cadmium dichloride [PMID 25596134]; caffeine [PMID 35688186]; chloroacetaldehyde [PMID 25596134]; cidofovir anhydrous [PMID 25596134]; cisplatin [PMID 19561079, 23300844, 25596134, 27392435]; clodronic acid [PMID 25596134]; copper(II) sulfate [PMID 19549813].
CMBL is affected by cyclosporin A [PMID 19770486, 20106945, 25064622, 25562108, 25596134]; dioxygen [PMID 25596134]; enzyme inhibitor [PMID 23301498]; formaldehyde [PMID 23649840, 28937961]; ibuprofen [PMID 25596134]; ifosfamide [PMID 25596134]; ivermectin [PMID 32959892]; lead diacetate [PMID 22839698]; lipopolysaccharide [PMID 26667767]; menadione [PMID 20044591]; nickel atom [PMID 25583101]; nickel sulfate [PMID 22714537]; paracetamol [PMID 22230336, 29067470, 29246445]; pentanal [PMID 26079696]; progesterone [PMID 20660070]; quercetin [PMID 21632981]; sunitinib [PMID 31533062]; temozolomide [PMID 31758290]; testosterone [PMID 21475673, 33359661]; urethane [PMID 28818685]; valproic acid [PMID 23179753, 25064622, 25979313]; zinc protoporphyrin [PMID 22839698].